Automatic matches of the figure's words to Homo sapiens gene names (unchecked): MEF2C, CX3CL1, CX3CR1

Caption: Schematic of CX3CL1/CX3CR1 axis in chronic pain pathogenesis. This diagram illustrates the neuron–microglia crosstalk mechanism mediating central sensitization and chronic pain after spinal nerve ligation (SNL) injury. Following SNL injury, membrane-bound C-X3-C motif chemokine ligand 1 (CX3CL1) on neurons is cleaved to generate soluble CX3CL1 (sCX3CL1). sCX3CL1 binds to the microglia-specific homeostatic receptor C-X3-C chemokine receptor 1 (CX3CR1), upregulating CX3CR1 expression and activating G-protein signaling. This triggers two downstream signaling cascades: one is the MEK5-extracellular signal-regulated kinase 5 (ERK5) pathway, which induces ERK5 phosphorylation, activates transcription factors MEF2C and nuclear factor kappa-B (NF-κB), and promotes the secretion of pro-inflammatory cytokines TNF-α, IL-1β, and IL-6. The other is the p38 mitogen-activated protein kinase (MAPK) pathway, which induces production of IL-18 and IL-23; IL-18 further acts on astrocytes to amplify neuroinflammation. Collectively, these inflammatory mediators drive central sensitization and the development of chronic pain
Paper: The function of chemokine-driven glial-neuronal interaction in chronic pain. Mingyuan Fan, et al. Front Neurosci. 2026 May 01;20(NA). PMC13176229, F2
Pathway figure: CX3CL1/CX3CR1 axis in chronic pain pathogenesis
